ELMO2 (Homo sapiens): relations recorded in Comparative Toxicogenomics Database
This database curates links between chemicals and genes. Its gene-to-gene pairs are inferred by rule, often only because both genes are linked to the same chemical, so the cited papers may not show a direct effect.

ELMO2 has its expression controlled by INS [PMID 28628672].
ELMO2 is affected by 2,2',4,4'-Tetrabromodiphenyl ether [PMID 31675489]; 3-isobutyl-1-methyl-7H-xanthine [PMID 28628672]; 4,4'-sulfonyldiphenol [PMID 28628672]; 5-fluorouracil [PMID 16803524]; Bisphenol B [PMID 34186270]; CGP 52608 [PMID 28238834]; aflatoxin B1 [PMID 30157460]; benzo[a]pyrene diol epoxide I [PMID 19150397]; bisphenol A [PMID 31601247, 33376534, 36232920]; bisphenol F [PMID 28628672, 34186270]; caffeic acid [PMID 19442820]; calcitriol [PMID 21592394]; cisplatin [PMID 16803524, 27392435]; cobalt dichloride [PMID 19320972]; coumestrol [PMID 19167446]; dexamethasone [PMID 28628672]; fonofos [PMID 22847954]; fulvestrant [PMID 31601247]; indometacin [PMID 28628672]; ivermectin [PMID 32959892]; paracetamol [PMID 22230336]; parathion [PMID 22847954]; perfluorooctanoic acid [PMID 26879310]; silicon dioxide [PMID 34973136]; sodium arsenite [PMID 33939924].
ELMO2 is affected by terbufos [PMID 22847954]; testosterone [PMID 21592394]; thapsigargin; urethane [PMID 28818685]; valproic acid [PMID 25979313, 29154799].
ELMO2 is in a complex with CAPRIN1; RORA.